Kinase: Bmx (BMX non-receptor tyrosine kinase)
Species: Mus musculus
Database: PhosphoSitePlus kinase-substrate dataset
Notation: residue and position, then seven residues on each side, with modifiable residues in lower case

Substrates (1):
- Pim1 (Pim1, proto-oncogene, serine/threonine kinase): Y218 EWIRYHRyHGRSAAV in Pkinase (in vivo)
